Conserved pathways control neurite degeneration
Axonal Degeneration Is Regulated by the Apoptotic Machinery or a NAD+-Sensitive Pathway in Insects and Mammals. Zohar Schoenmann, et al. J Neurosci. 2010 May 5;30(18):6375-6386. PMC6632718, Figure 10

Conserved pathways control neurite degeneration. A, In mammalian sensory axons, BAX, likely through its action in the mitochondria, activates caspases and a parallel NAD+-sensitive pathway to execute axonal degeneration in response to trophic withdrawal. The two effector caspases 3 and 6 are activated by different mechanisms, caspase-6 by cleavage of the procaspase and caspase-3 through regulation by XIAP. In contrast, axonal destruction after severing occurs only through the NAD+-sensitive pathway. B, In the fly, developmental pruning of sensory neuron dendrites is initiated by the initiator caspase Dronc, which induces the severing of the dendrites. The effector caspases and the NAD+-sensitive pathway are then operating in parallel to execute the degeneration process.

Possible Homo sapiens genes, matched automatically to the figure's text: CASP7, CASP8, BAX, CASP3, CASP12, CASP5, CASP6, XIAP, CASP9, CASP10, PTPRJ, CASP1, CASP2, CASP4, CASP14
